A lipid-related gene of Caenorhabditis elegans (LIPID MAPS Proteome Database).

Similarity: Belongs to the acid ceramidase family
Similarity: Belongs to the acid ceramidase family. {ECO:0000305}.
Reactome pathways: Glycosphingolipid metabolism; Metabolism; Metabolism of lipids and lipoproteins; Sphingolipid metabolism
GO function: hydrolase activity (IEA)
GO process: lipid metabolic process (IEA)
GO component: lysosome (IEA)
Domains: Acid ceramidase, N-terminal; Acid_ceramidase-like; Choloylglycine hydrolase/NAAA C-terminal

This is F27E5.1, Protein F27E5.1 (Caenorhabditis elegans).